Curated chemical-gene interactions, Comparative Toxicogenomics Database (part 1 of 13)
Organism: Mus musculus

The compound results in increased expression of mRNA:
- Mir101b, Mir106a, Mir1188, Mir1190, Mir1193, Mir1251, Mir125b-1, Mir128-1, Mir1298, Mir1306, Mir132, Mir135a-2, Mir135b, Mir142, Mir144, Mir146b, Mir188, Mir1894, Mir1896, Mir1901, Mir191, Mir1930, Mir1934, Mir194-1, Mir1945, Mir1955, Mir1962, Mir1981, Mir1982, Mir1b, Mir200a, Mir205, Mir2139, Mir216a, Mir217, Mir218-2, Mir219a-1, Mir222, Mir293, Mir298, Mir29c, Mir302a, Mir302c, Mir3059, Mir3063, Mir3067, Mir3075, Mir3078, Mir3083, Mir3085, Mir3086, Mir3088, Mir3089, Mir3090, Mir3091, Mir3093, Mir3094, Mir3095, Mir3097, Mir3102, Mir3108, Mir3109, Mir3110, Mir3113, Mir323, Mir330, Mir341, Mir344f, Mir344g, Mir3475, Mir380, Mir384, Mir3966, Mir412, Mir448, Mir451a, Mir452, Mir467c, Mir468, Mir471, Mir504, Mir511, Mir5127, Mir544, Mir546, Mir547, Mir5620, Mir5621, Mir5625, Mir582, Mir590, Mir666, Mir669j, Mir671, Mir679, Mir702, Mir718, Mir741, Mir743b, Mir744, Mir871, Mir873a, Mir875, Mir879, Mir93, Mir96, Snord15a, Snord49a (PMID 27629361)
- Acsl6, Aldh1l2, Amy2a1, Amy2a2, Amy2a3, Amy2a4, Amy2a5, Amy2b, Aqp12, Arfgef3, Asns, Atp6v1b1, Bhlha15, Cacna2d2, Camk2b, Cckar, Cel, Cela1, Cela2a, Cela3b, Ces2h, Clps, Cpa1, Cpa2, Cpb1, Ctrb1, Ctrc, Ctrl, Dao, Gcg, Ggt1, Gp2, Iapp, Igsf23, Ins1, Ins2, Itgb6, Mep1a, Miox, Nkain4, Nupr1, Pdia2, Phgdh, Pitx3, Pla2g1b, Plch2, Pnlip, Pnliprp1, Pnliprp2, Ppy, Prss1, Prss2, Ptf1a, Ptprn2, Pyy, Rbpjl, Reg3b, Rnase1, Rps6ka6, Scg2, Serpini2, Slc22a12, Slc22a6, Slc22a8, Slc38a5, Slc5a12, Slc6a15, Slc7a3, Slco1a6, Slco4a1, Spink1, Sst, Sycn, Tff2, Timp1, Tmem174, Trpv6, Try10, Try4, Try5, Zg16 (PMID 31606821)
- Cd36, Cpt1a, Cyp7a1, Fasn, G6pc1, Hmgcr, Hnf4a, Keap1, Nos1, Pck1, Ppara, Scd1, Srebf1, Srebf2 (PMID 34896238)
- Abcc1, Abcc3, Abcc4, Abcg2, Abcg5, Abcg8, Nfe2l2, Nqo1, Pparg, Ppargc1a (PMID 23319174)
- Mmp2, Mmp3, Mmp7, Mmp9, Rela, Tlr3, Tlr4, Tnfrsf1b (PMID 20446767)
- Adgre1, Ccl2, Ccl5, Cybb, Fn1, Tgfbr1 (PMID 29420703)
- Cyp1a1, Cyp2b10, Cyp2b9, Cyp3a11, Cyp4a10, Cyp4a14 (PMID 22342832)
- Agt, Agtr1a, Agtr2, Icam1, Vegfa (PMID 17724226)
- Atp2b1, Cacna1c, Casp3, Ddit3, Itpr3 (PMID 29935216)
- Casp1, Casp4, Gsdmd, Il18, Irf2 (PMID 34212273)
- Acp5, Ctsk, Fos, Nfatc1 (PMID 35315182)
- Ccl3, Ccr2, Cd68, Cnr1 (PMID 30184259)
- Ager, Hmgb1, S100a8 (PMID 19833897)
- Atg12, Atg5, Becn1 (PMID 24889822)
- Bdkrb1, Bdkrb2, Klk1 (PMID 19516248)
- Cat, Sod1, Sod2 (PMID 15298345)
- Cdkn2a, Dcc, Trp53 (PMID 29059224)
- Col1a1, Il6, Vcam1 (PMID 28700904)
- Ifng, Il12b, Tnf (PMID 11357882)
- Sgk1, Sgk2, Sgk3 (PMID 16116964)
- Abcc2, Abcc5 (PMID 22531820)
- Bcl2l11, Il10 (PMID 33524429)
- Col4a1, Txnip (PMID 17582205)
- Col4a2, Jun (PMID 30642005)
- Igfbp3, Igfbp7 (PMID 29673160)
- Il1b, Nos2 (PMID 18789669)
- P2rx2, P2rx3 (PMID 19383439)
- Pou1f1, Slc20a2 (PMID 29216956)
- Serpine1, Shc1 (PMID 21778425)
- Sparc, Tgfb1 (PMID 12660331)
- App (PMID 21069392)
- Cdkn1a (PMID 19496084)
- Col4a4 (PMID 33631230)
- Cysltr1 (PMID 27702591)
- Flt1 (PMID 26073000)
- Nppa (PMID 18945756)
- Nppb (PMID 37757635)
- Ptgs2 (PMID 14514642)
- Syp (PMID 18487452)
- Timp2 (PMID 23471663)

The compound results in decreased expression of mRNA:
- Cited2, Ets1, Mef2c, Mir100, Mir155, Mir18, Mir184, Mir196a-1, Mir20b, Mir27a, Mir28b, Mir3060, Mir3103, Mir322, Mir3962, Mir3968, Mir421, Mir433, Mir434, Mir450b, Mir466m, Mir467e, Mir490, Mir499, Mir5103, Mir5107, Mir669n, Mir677, Mir697, Mir705, Mir98, Smad4, Zeb2 (PMID 27629361)
- Bcl2l1, Esr1, Esr2, Mafa, Neurod1, Nfkbia, Pdx1 (PMID 24781736)
- Prdx1, Prdx2, Prdx3, Prdx4, Prdx5, Prdx6 (PMID 20446767)
- Abcb1b, Abcc3, Ahr, Hmox1, Nqo1 (PMID 22531820)
- Arg1, Cd163, Mrc1, Nphs1, Nphs2 (PMID 30184259)
- Aldh3b3, Cap2, Gpx2, Prkar2b (PMID 31606821)
- Atp2a2, Iapp, Slc2a4, Trpv6 (PMID 29935216)
- Acat1, Ldlr (PMID 34896238)
- Cat, Nfe2l2 (PMID 24967692)
- Insr, Ppara (PMID 23927877)
- Mir29a, Pparg (PMID 30642005)
- Ccnd1 (PMID 34428446)
- Col4a1 (PMID 15496156)
- Cxcl12 (PMID 18227068)
- Dnmt1 (PMID 28422052)
- Gpx1 (PMID 18789669)
- Havcr1 (PMID 19516248)
- Il10 (PMID 15862027)
- Mmp2 (PMID 23471663)
- Pdgfra (PMID 26073000)
- Slc2a2 (PMID 12137914)
- Trpv5 (PMID 35315182)

The compound results in increased expression of protein:
- Abcb11, Abcb1b, Abcc2, Abcc3, Abcg2 (PMID 23319174)
- Ace, Agtr1a, Ccl2, Col3a1, Il6 (PMID 29266779)
- Cd80, Cd86, Icam1, Ifng, Tnf (PMID 15892581)
- Ctsk, Fos, Jun, Mmp9, Nfatc1 (PMID 35315182)
- Arg1, Cdkn2a, Dcc, Rela (PMID 29059224)
- Atf4, Ccn2, Ddit3, Hspa5 (PMID 24967692)
- Abcc1, Abcc4, Abcc5 (PMID 22531820)
- Agt, Bax, Trp53 (PMID 11375343)
- Cybb, Ncf2, Tgfb1 (PMID 21381899)
- Acta2, Slc16a7 (PMID 39922521)
- Agtr1a, Agtr2 (PMID 17724226)
- Alb, Cnr1 (PMID 30184259)
- Becn1, Sqstm1 (PMID 24889822)
- Cysltr1, Il1b (PMID 27702591)
- Fbxo32, Kcnn2 (PMID 30635400)
- Fn1, Srebf2 (PMID 29420703)
- Il23a, Il27 (PMID 34428446)
- Ncf1, Nos2 (PMID 16380483)
- Nlrp3, Pycard (PMID 39675543)
- Pou1f1, Slc20a2 (PMID 29216956)
- Adora2a (PMID 26654777)
- App (PMID 21069392)
- Atf6 (PMID 37757635)
- B2m (PMID 34649470)
- Bace1 (PMID 30481507)
- Ctsd (PMID 28468961)
- Glb1 (PMID 29673160)
- Hif1a (PMID 26073000)
- Il18 (PMID 34212273)
- Ptgs2 (PMID 14514642)
- Ptpn1 (PMID 25808216)
- Serpine1 (PMID 16731828)
- Sgk1 (PMID 16116964)
- Shc1 (PMID 21778425)
- Sparc (PMID 12660331)
- Srebf1 (PMID 22031849)
- Thbs2 (PMID 23723366)
- Tnni3 (PMID 31606821)
- Ucp3 (PMID 16306367)
- Vegfa (PMID 22058332)

The compound results in decreased expression of protein:
- Ace2, Mas1, Pparg, Ppargc1a (PMID 21381899)
- Cdh2, Cldn11, Ocln, Tjp1 (PMID 31682803)
- Bdnf, Prkg1, Wnt3a (PMID 34428446)
- Gfap, Map2, Syp (PMID 28499986)
- Abcb1b, Abcc6 (PMID 22531820)
- Acta2, Esr2 (PMID 35051763)
- Cebpb, Mmp2 (PMID 29266779)
- Cyp1a2, Cyp2e1 (PMID 12700423)
- Fshb, Lhb (PMID 30365938)
- Gpx4, Slc7a11 (PMID 39719253)
- Igf1, Irs1 (PMID 23927877)
- Nphs1, Nphs2 (PMID 30184259)
- Sirt1, Sod2 (PMID 21778425)
- Atp7a (PMID 23884884)
- Bcl2 (PMID 24781736)
- Becn1 (PMID 30459625)
- Ccnd2 (PMID 26967640)
- Cnr1 (PMID 30721768)
- Cxcl12 (PMID 18227068)
- Ins1 (PMID 11766996)
- Nfe2l2 (PMID 26700463)
- Ntn1 (PMID 29059224)
- Slc2a4 (PMID 31606821)
- Sod1 (PMID 26887929)
- Sort1 (PMID 25805502)
- Tgfbr2 (PMID 15496156)

The compound affects the expression of mRNA:
- Atp5mf, Bckdha, Clic4, Clpp, Cox17, Dbt, Etfdh, Fars2, Fh1, Gfm1, Hsd17b4, Hsd3b3, Hspa2, Idh2, Lap3, Lrp5, Mrpl14, Mrpl18, Mrpl42, Mrps7, Ndufa8, Nipsnap2, Pemt, Pkm, Pnpt1, Polg, Polg2, Slc25a26, Slc25a47, Sod1, Sucla2, Timm8b, Tomm40, Uox (PMID 18583417)
- Baz1b, Efnb2, Il6st, Itgav, Tgfbr1 (PMID 26073000)
- Mir203 (PMID 27629361)
- Sod2 (PMID 22775417)

The compound results in increased activity of protein:
- Ace, Ace2, Enpep (PMID 28468961)
- Ache (PMID 18208924)
- Acp5 (PMID 35315182)
- Bche (PMID 27087133)
- Casp3 (PMID 18721751)
- Gpt (PMID 33524429)
- Mpo (PMID 23060470)
- Nfe2l2 (PMID 30203046)
- Nos2 (PMID 18789669)
- Parp1 (PMID 27288104)
- Ptgs2 (PMID 30802477)
- Rela (PMID 21832210)

The compound results in increased phosphorylation of protein:
- Mapk1, Mapk3 (PMID 30607903)
- Cdk9 (PMID 33631230)
- Ctnnb1 (PMID 34428446)
- Mapk14 (PMID 15232685)
- Mapk8 (PMID 30802477)
- Mapt (PMID 20976160)
- Rela (PMID 34964214)
- Smad3 (PMID 29420703)

The compound results in increased expression of:
- Cdkn1a, Serpine1, Trp53 (PMID 22744176)
- Aifm1, Ddit3 (PMID 23499715)
- Ccn2, Sphk1 (PMID 19657322)
- Ccl2 (PMID 16374426)

The compound results in increased expression of protein modified form:
- App, Mapt, Mtor, Rela (PMID 34428446)
- Casp12 (PMID 23499715)
- Casp3 (PMID 27702591)
- Foxo3 (PMID 17082237)
- Mapkapk2 (PMID 21381899)

The compound results in decreased phosphorylation of protein:
- Akt1 (PMID 34649470)
- Gsk3b (PMID 28422052)
- Ntrk2 (PMID 28499986)
- Shc1 (PMID 31606821)

The compound results in decreased secretion of protein:
- Tgfb1, Vegfa (PMID 35051763)
- Ins1 (PMID 18291360)
- Mmp2 (PMID 23471663)

The compound results in increased secretion of protein:
- Alb (PMID 17360766)
- Ccl2 (PMID 21832210)
- Timp2 (PMID 23471663)

The compound results in decreased activity of protein:
- Cat (PMID 30481507)
- Gpx1 (PMID 18789669)
- Sirt1 (PMID 22058332)

The compound results in decreased expression of:
- Cat (PMID 26700463)
- Ins1 (PMID 11357882)
- Sod2 (PMID 22744176)

The compound results in decreased expression of protein modified form:
- Becn1, Ppp2ca (PMID 34428446)

The compound results in increased cleavage of protein:
- Casp12, Casp3 (PMID 24967692)

The compound results in decreased abundance of protein modified form:
- Agt (PMID 29266779)

The compound affects the expression of protein:
- Bax (PMID 24967692)

The compound analog results in increased activity of protein:
- Casp3 (PMID 18721751)

The compound affects the localization of protein:
- Cycs (PMID 34649470)

The compound results in increased acetylation of protein:
- Foxo1 (PMID 24889822)

The compound results in decreased methylation of protein:
- Ppp2ca (PMID 28422052)

Interactions in context:
- Diethylhexyl Phthalate inhibits the reaction [[the compound co-treated with Dietary Fats] results in increased expression of A2M mRNA] (PMID 33484791)
- [the compound co-treated with Dietary Fats] results in increased expression of A2M mRNA (PMID 33484791)
- [Dietary Fats co-treated with the compound] results in increased expression of ABCC4 mRNA (PMID 29382564)
- [the compound co-treated with Dietary Fats] results in increased expression of ABHD2 mRNA (PMID 29127188)
- [Dietary Fats co-treated with the compound] results in increased expression of ACACA mRNA (PMID 33812996)
- NUS1 protein inhibits the reaction [[Dietary Fats co-treated with the compound] results in increased expression of ACACA mRNA] (PMID 33812996)
- salvianolic acid A affects the reaction [[the compound co-treated with [APOE protein affects the susceptibility to Dietary Fats]] affects the expression of ACACA mRNA] (PMID 39047806)
- [the compound co-treated with [APOE protein affects the susceptibility to Dietary Fats]] affects the expression of ACACA mRNA (PMID 39047806)
- Acrylamide inhibits the reaction [the compound results in decreased expression of ACAT1 mRNA] (PMID 34896238)
- 2,5-dihydroxybenzoic acid inhibits the reaction [[the compound co-treated with Niacinamide] results in increased expression of ACE mRNA] (PMID 37120126)
- CEBPB protein inhibits the reaction [the compound results in increased expression of ACE protein] (PMID 29266779)
- Metformin inhibits the reaction [[the compound co-treated with Niacinamide] results in increased expression of ACE mRNA] (PMID 37120126)
- [the compound co-treated with Niacinamide] results in increased expression of ACE mRNA (PMID 37120126)
- 2,5-dihydroxybenzoic acid inhibits the reaction [[the compound co-treated with Niacinamide] results in decreased expression of ACE2 mRNA] (PMID 37120126)
- CEBPB protein inhibits the reaction [the compound results in decreased expression of ACE2 protein] (PMID 29266779)
- Metformin inhibits the reaction [[the compound co-treated with Niacinamide] results in decreased expression of ACE2 mRNA] (PMID 37120126)
- [the compound co-treated with Niacinamide] results in decreased expression of ACE2 mRNA (PMID 37120126)
- Telmisartan inhibits the reaction [the compound results in decreased expression of ACE2 protein] (PMID 21381899)
- Acetylcysteine inhibits the reaction [the compound results in increased activity of ACHE protein] (PMID 27087133, 28499986)
- Alendronate inhibits the reaction [the compound results in increased activity of ACHE protein] (PMID 30481507)
- bisphenol A diglycidyl ether inhibits the reaction [Lisinopril inhibits the reaction [the compound results in increased activity of ACHE protein]] (PMID 23060470)
- bisphenol A diglycidyl ether inhibits the reaction [Telmisartan inhibits the reaction [the compound results in increased activity of ACHE protein]] (PMID 23060470)
- Curcumin inhibits the reaction [the compound results in increased activity of ACHE protein] (PMID 20369229)
- Donepezil inhibits the reaction [the compound results in increased activity of ACHE protein] (PMID 18208924, 18343489, 23060470)
- Genistein inhibits the reaction [the compound results in increased activity of ACHE protein] (PMID 28259689)
- Indinavir inhibits the reaction [the compound results in increased activity of ACHE protein] (PMID 18343489)
- Lisinopril inhibits the reaction [the compound results in increased activity of ACHE protein] (PMID 23060470)
- Physostigmine inhibits the reaction [the compound results in increased activity of ACHE protein] (PMID 28499986)
- Telmisartan inhibits the reaction [the compound results in increased activity of ACHE protein] (PMID 23060470)
- [the compound co-treated with Dietary Fats] results in increased expression of ACOT1 mRNA (PMID 29127188)
- [the compound co-treated with Dietary Fats] results in increased expression of ACOT2 mRNA (PMID 29127188)
- [the compound co-treated with Dietary Fats] results in increased expression of ACOT9 mRNA (PMID 29127188)
- [nuciferine co-treated with Dietary Fats co-treated with the compound] results in decreased expression of ACOX1 mRNA (PMID 30129056)
- formononetin inhibits the reaction [the compound results in increased activity of ACP5 protein] (PMID 35315182)
- formononetin inhibits the reaction [the compound results in increased expression of ACP5 mRNA] (PMID 35315182)
- [the compound co-treated with Dietary Fats] results in increased expression of ACSS1 mRNA (PMID 29127188)
- [the compound co-treated with Diethylhexyl Phthalate] results in decreased expression of ACSS1 mRNA (PMID 31606821)
- bisphenol A inhibits the reaction [the compound results in decreased expression of ACTA2 protein] (PMID 35051763)
- Dichloroacetic Acid inhibits the reaction [the compound results in increased expression of ACTA2 protein] (PMID 39922521)
- [Dietary Fats co-treated with the compound] results in increased expression of ACTA2 mRNA (PMID 29988851)
- Glucagon analog inhibits the reaction [[Dietary Fats co-treated with the compound] results in increased expression of ACTA2 mRNA] (PMID 29988851)
- [Huang Qi co-treated with Coptidis rhizoma extract co-treated with Aconitic Acid co-treated with Centella asiatica extract] inhibits the reaction [[the compound co-treated with NG-Nitroarginine Methyl Ester] results in increased expression of ACTA2 mRNA] (PMID 38282657)
- Oxamic Acid inhibits the reaction [the compound results in increased expression of ACTA2 protein] (PMID 39922521)
- salvianolic acid A affects the reaction [[the compound co-treated with [APOE protein affects the susceptibility to Dietary Fats]] affects the expression of ACTA2 mRNA] (PMID 39047806)
- [the compound co-treated with [APOE protein affects the susceptibility to Dietary Fats]] affects the expression of ACTA2 mRNA (PMID 39047806)
- [the compound co-treated with fatostatin] results in increased expression of ACTA2 protein (PMID 29420703)
- [the compound co-treated with NG-Nitroarginine Methyl Ester] results in increased expression of ACTA2 mRNA (PMID 38282657)
- [the compound co-treated with NG-Nitroarginine Methyl Ester] results in increased expression of ACTA2 protein (PMID 38282657)
- [fatostatin co-treated with the compound] results in increased expression of ADGRE1 mRNA (PMID 29420703)
- salvianolic acid A affects the reaction [[the compound co-treated with [APOE protein affects the susceptibility to Dietary Fats]] affects the expression of ADGRE1 mRNA] (PMID 39047806)
- [the compound co-treated with [APOE protein affects the susceptibility to Dietary Fats]] affects the expression of ADGRE1 mRNA (PMID 39047806)
- [the compound co-treated with Dietary Fats co-treated with Diethylhexyl Phthalate] results in decreased expression of ADGRG7 mRNA (PMID 33484791)
- bergenin inhibits the reaction [[the compound co-treated with Dietary Fats] results in decreased expression of ADIPOQ protein] (PMID 37482253)
- [Dietary Fats co-treated with the compound] results in decreased expression of and results in decreased secretion of ADIPOQ protein (PMID 29988851)
- Glucagon analog inhibits the reaction [[Dietary Fats co-treated with the compound] results in decreased expression of and results in decreased secretion of ADIPOQ protein] (PMID 29988851)
- Metformin inhibits the reaction [[the compound co-treated with Dietary Fats] results in decreased expression of ADIPOQ protein] (PMID 37337224)
- omaveloxolone analog inhibits the reaction [[the compound co-treated with Dietary Fats] results in decreased expression of ADIPOQ protein] (PMID 32410268)
- [the compound co-treated with Dietary Fats] results in decreased expression of ADIPOQ protein (PMID 32410268, 37337224, 37482253)
- tianhuang inhibits the reaction [[the compound co-treated with Dietary Fats] results in decreased expression of ADIPOQ protein] (PMID 37337224)
- [the compound co-treated with Dietary Fats] results in increased expression of AFP mRNA (PMID 29127188)
- AGER protein results in increased susceptibility to the compound (PMID 27109771)
- manganese(III)-tetrakis(4-benzoic acid)porphyrin inhibits the reaction [the compound results in increased expression of AGER mRNA] (PMID 19833897)
- CEBPB protein affects the reaction [the compound results in increased expression of AGT protein] (PMID 29266779)
- CEBPB protein inhibits the reaction [the compound results in decreased abundance of AGT protein modified form] (PMID 29266779)
- IGF1 protein inhibits the reaction [the compound results in increased expression of AGT protein] (PMID 11375343)
- Valsartan inhibits the reaction [the compound results in decreased abundance of AGT protein modified form] (PMID 29266779)
- Valsartan promotes the reaction [the compound results in increased expression of AGT protein] (PMID 29266779)
- CEBPB protein inhibits the reaction [the compound results in increased expression of AGTR1 protein] (PMID 29266779)
- Valsartan promotes the reaction [the compound results in increased expression of AGTR1 protein] (PMID 29266779)
- 2,5-dihydroxybenzoic acid inhibits the reaction [[the compound co-treated with Niacinamide] results in increased expression of AGTR1A mRNA] (PMID 37120126)
- AM6545 inhibits the reaction [the compound results in increased expression of AGTR1A mRNA] (PMID 30184259)
- AM6545 inhibits the reaction [the compound results in increased expression of AGTR1A protein] (PMID 30184259)
- Metformin inhibits the reaction [[the compound co-treated with Niacinamide] results in increased expression of AGTR1A mRNA] (PMID 37120126)
- [Perindopril co-treated with AM6545] inhibits the reaction [the compound results in increased expression of AGTR1A protein] (PMID 30184259)
- Perindopril inhibits the reaction [the compound results in increased expression of AGTR1A mRNA] (PMID 30184259)
- Perindopril inhibits the reaction [the compound results in increased expression of AGTR1A protein] (PMID 30184259)
- [the compound co-treated with Niacinamide] results in increased expression of AGTR1A mRNA (PMID 37120126)
- Telmisartan inhibits the reaction [the compound results in increased expression of AGTR1A protein] (PMID 21381899)
- CEBPB protein inhibits the reaction [the compound results in increased expression of AGTR2 protein] (PMID 29266779)
- Valsartan inhibits the reaction [the compound results in increased expression of AGTR2 protein] (PMID 29266779)
- [the compound co-treated with Dietary Fats] results in decreased expression of AHCY mRNA (PMID 29127188)
- [the compound co-treated with Dietary Fats] results in increased methylation of AHCY gene (PMID 29127188)
- FGF21 protein affects the reaction [the compound results in increased expression of AIFM1] (PMID 23499715)
- [the compound co-treated with NQO1 protein mutant form] results in increased expression of AIFM1 protein (PMID 23458895)
- [the compound co-treated with Dietary Fats co-treated with Diethylhexyl Phthalate] results in increased expression of AJM1 mRNA (PMID 33484791)
- [the compound co-treated with Dietary Fats] results in increased expression of AKR1C18 mRNA (PMID 29127188)
- [Dietary Fats co-treated with the compound] results in decreased expression of AKT1 mRNA (PMID 33359794)
- [Dietary Sugars co-treated with Dietary Fats co-treated with the compound] results in decreased phosphorylation of AKT1 protein (PMID 31743741)
- ginsenoside Rg3 inhibits the reaction [[the compound co-treated with Dietary Fats] results in decreased phosphorylation of AKT1 protein] (PMID 39579577)
- Metformin inhibits the reaction [[Dietary Sugars co-treated with Dietary Fats co-treated with the compound] results in decreased phosphorylation of AKT1 protein] (PMID 31743741)
- Metformin inhibits the reaction [the compound results in decreased phosphorylation of AKT1 protein] (PMID 34649470)
- perilla seed oil inhibits the reaction [[Dietary Sugars co-treated with Dietary Fats co-treated with the compound] results in decreased phosphorylation of AKT1 protein] (PMID 31743741)
- phillyrin inhibits the reaction [the compound results in decreased phosphorylation of AKT1 protein] (PMID 34649470)
- [the compound co-treated with CNR1 protein] affects the phosphorylation of AKT1 protein (PMID 30721768)
- [the compound co-treated with Dietary Fats co-treated with Diethylhexyl Phthalate] results in decreased phosphorylation of AKT1 protein (PMID 33484791)
- [the compound co-treated with Dietary Fats] results in decreased phosphorylation of AKT1 protein (PMID 33484791, 39579577)
- alpha-Tocopherol inhibits the reaction [[the compound results in increased abundance of Blood Glucose] which results in decreased expression of ALAD protein] (PMID 7728901)
- [the compound results in increased abundance of Blood Glucose] which results in decreased expression of ALAD protein (PMID 7728901)
- AM6545 inhibits the reaction [the compound results in increased expression of ALB protein] (PMID 30184259)
- Dichloroacetic Acid inhibits the reaction [the compound results in increased expression of ALB protein] (PMID 39922521)
- naringenin inhibits the reaction [[the compound co-treated with Dietary Fats co-treated with Carboxymethylcellulose Sodium] results in increased expression of ALB protein] (PMID 31063766)
- Oxamic Acid inhibits the reaction [the compound results in increased expression of ALB protein] (PMID 39922521)
- Perindopril inhibits the reaction [the compound results in increased expression of ALB protein] (PMID 30184259)
- [the compound co-treated with Dietary Fats co-treated with Carboxymethylcellulose Sodium] results in increased expression of ALB protein (PMID 31063766)
- TXN protein inhibits the reaction [the compound results in increased secretion of ALB protein] (PMID 17360766)
- [the compound co-treated with Dietary Fats co-treated with Diethylhexyl Phthalate] results in decreased expression of ALDH1A3 mRNA (PMID 33484791)
- [the compound co-treated with Diethylhexyl Phthalate] results in decreased expression of ALDH1L2 mRNA (PMID 31606821)
- [the compound co-treated with Diethylhexyl Phthalate] results in increased expression of ALDH3B3 mRNA (PMID 31606821)
- [the compound co-treated with Dietary Fats] results in increased expression of ALOX5AP mRNA (PMID 29127188)
- [the compound co-treated with Dietary Fats co-treated with Diethylhexyl Phthalate] results in increased expression of AMBN mRNA (PMID 33484791)
- [the compound co-treated with Diethylhexyl Phthalate] results in decreased expression of AMY2A1 mRNA (PMID 31606821)
- [the compound co-treated with Diethylhexyl Phthalate] results in decreased expression of AMY2A2 mRNA (PMID 31606821)
- [the compound co-treated with Diethylhexyl Phthalate] results in decreased expression of AMY2A3 mRNA (PMID 31606821)
- [the compound co-treated with Diethylhexyl Phthalate] results in decreased expression of AMY2A4 mRNA (PMID 31606821)
- [the compound co-treated with Diethylhexyl Phthalate] results in decreased expression of AMY2A5 mRNA (PMID 31606821)
- [the compound co-treated with Diethylhexyl Phthalate] results in decreased expression of AMY2B mRNA (PMID 31606821)
- [the compound co-treated with Dietary Fats co-treated with Diethylhexyl Phthalate] results in increased expression of AMY2-PS1 mRNA (PMID 33484791)
- [the compound co-treated with Dietary Fats co-treated with Diethylhexyl Phthalate] results in decreased expression of ANKRD2 mRNA (PMID 33484791)
- INS1 inhibits the reaction [[the compound co-treated with APOE mutant form] results in increased abundance of Glucosamine] (PMID 16380481)
- salvianolic acid A affects the reaction [[the compound co-treated with [APOE protein affects the susceptibility to Dietary Fats]] affects the expression of CCL2 mRNA] (PMID 39047806)
- salvianolic acid A affects the reaction [[the compound co-treated with [APOE protein affects the susceptibility to Dietary Fats]] affects the expression of CD36 mRNA] (PMID 39047806)
- salvianolic acid A affects the reaction [[the compound co-treated with [APOE protein affects the susceptibility to Dietary Fats]] affects the expression of CD68 mRNA] (PMID 39047806)
- salvianolic acid A affects the reaction [[the compound co-treated with [APOE protein affects the susceptibility to Dietary Fats]] affects the expression of COL3A1 mRNA] (PMID 39047806)
- salvianolic acid A affects the reaction [[the compound co-treated with [APOE protein affects the susceptibility to Dietary Fats]] affects the expression of CPT1A protein] (PMID 39047806)
- salvianolic acid A affects the reaction [[the compound co-treated with [APOE protein affects the susceptibility to Dietary Fats]] affects the expression of FASN mRNA] (PMID 39047806)
- salvianolic acid A affects the reaction [[the compound co-treated with [APOE protein affects the susceptibility to Dietary Fats]] affects the expression of GPT protein] (PMID 39047806)
- salvianolic acid A affects the reaction [[the compound co-treated with [APOE protein affects the susceptibility to Dietary Fats]] affects the expression of IGFBP1 mRNA] (PMID 39047806)
- salvianolic acid A affects the reaction [[the compound co-treated with [APOE protein affects the susceptibility to Dietary Fats]] affects the expression of IGFBP1 protein] (PMID 39047806)
- salvianolic acid A affects the reaction [[the compound co-treated with [APOE protein affects the susceptibility to Dietary Fats]] affects the expression of IL6 mRNA] (PMID 39047806)
- salvianolic acid A affects the reaction [[the compound co-treated with [APOE protein affects the susceptibility to Dietary Fats]] affects the expression of LPL mRNA] (PMID 39047806)
- salvianolic acid A affects the reaction [[the compound co-treated with [APOE protein affects the susceptibility to Dietary Fats]] affects the expression of LY6C1 mRNA] (PMID 39047806)
- salvianolic acid A affects the reaction [[the compound co-treated with [APOE protein affects the susceptibility to Dietary Fats]] affects the expression of LY6G mRNA] (PMID 39047806)
- salvianolic acid A affects the reaction [[the compound co-treated with [APOE protein affects the susceptibility to Dietary Fats]] affects the expression of PCK2 protein] (PMID 39047806)
- salvianolic acid A affects the reaction [[the compound co-treated with [APOE protein affects the susceptibility to Dietary Fats]] affects the expression of PNPLA2 protein] (PMID 39047806)
- salvianolic acid A affects the reaction [[the compound co-treated with [APOE protein affects the susceptibility to Dietary Fats]] affects the expression of PPARA mRNA] (PMID 39047806)
- salvianolic acid A affects the reaction [[the compound co-treated with [APOE protein affects the susceptibility to Dietary Fats]] affects the expression of PPARA protein] (PMID 39047806)
- salvianolic acid A affects the reaction [[the compound co-treated with [APOE protein affects the susceptibility to Dietary Fats]] affects the expression of SREBF1 mRNA] (PMID 39047806)
- salvianolic acid A affects the reaction [[the compound co-treated with [APOE protein affects the susceptibility to Dietary Fats]] affects the expression of TGFB1 mRNA] (PMID 39047806)
- salvianolic acid A affects the reaction [[the compound co-treated with [APOE protein affects the susceptibility to Dietary Fats]] affects the expression of TNF mRNA] (PMID 39047806)
- salvianolic acid A affects the reaction [[the compound co-treated with [APOE protein affects the susceptibility to Dietary Fats]] affects the phosphorylation of GSK3B protein] (PMID 39047806)
- [the compound co-treated with APOE mutant form] results in increased abundance of Glucosamine (PMID 16380481)
- [the compound co-treated with [APOE protein affects the susceptibility to Dietary Fats]] affects the expression of CCL2 mRNA (PMID 39047806)
- [the compound co-treated with [APOE protein affects the susceptibility to Dietary Fats]] affects the expression of CD36 mRNA (PMID 39047806)
- [the compound co-treated with [APOE protein affects the susceptibility to Dietary Fats]] affects the expression of CD68 mRNA (PMID 39047806)
- [the compound co-treated with [APOE protein affects the susceptibility to Dietary Fats]] affects the expression of COL3A1 mRNA (PMID 39047806)
- [the compound co-treated with [APOE protein affects the susceptibility to Dietary Fats]] affects the expression of FASN mRNA (PMID 39047806)
- [the compound co-treated with [APOE protein affects the susceptibility to Dietary Fats]] affects the expression of GPT protein (PMID 39047806)
- [the compound co-treated with [APOE protein affects the susceptibility to Dietary Fats]] affects the expression of HSL mRNA (PMID 39047806)
- [the compound co-treated with [APOE protein affects the susceptibility to Dietary Fats]] affects the expression of IGFBP1 mRNA (PMID 39047806)
- [the compound co-treated with [APOE protein affects the susceptibility to Dietary Fats]] affects the expression of IGFBP1 protein (PMID 39047806)
- [the compound co-treated with [APOE protein affects the susceptibility to Dietary Fats]] affects the expression of IL6 mRNA (PMID 39047806)

Compound: Streptozocin (MeSH D013311)
